Organism: Streptomycetaceae
Source: RegPrecise 3
Regulator type: Transcription factor
Genomes: Streptomyces avermitilis MA-4680 (4 genes); Streptomyces scabiei 87.22 (3 genes)
Most common sites: ACCTGTCAGACAGCC

Regulated gene orthologs, most conserved first:
- ansR (L-asparagine operon repressor, GntR family): 2 of 2 genomes (SAV_1318, SCAB_83551)
- ansP (L-asparagine permease): 2 of 2 genomes (SAV_1317, SCAB_83561)
- ansA (L-asparaginase (EC 3.5.1.1)): 2 of 2 genomes (SAV_1316, SCAB_83571)
- aspA (Aspartate ammonia-lyase (EC 4.3.1.1)): 1 of 2 genomes (SAV_1315)

Regulog: AnsR - Streptomycetaceae
Biological process: Aspartate utilization; Asparagine degradation
Regulator family: GntR/Others
